# Template4MB9 Predicted Metabolism Pathway (PW176480)

Organism: Homo sapiens
Category: Metabolic

## Description
Metabolites of Template4MB9 are predicted with biotransformer.

## Proteins
Cytochrome P450 1A2 (CYP1A2, P05177); Cytochrome P450 3A4 (CYP3A4, P08684)

## Compounds and other labels in the diagram
Liver; Midodrine; Pentazocine; Sildenafil

## References
PMID 35536252